Artemisinins
Homo sapiens, Comparative Toxicogenomics Database, MeSH D037621

Artemisinins analog binds to protein:
- FLT1, KDR (PMID 35917945)

Artemisinins analog results in decreased phosphorylation of protein:
- KDR (PMID 35917945)

Effects on cell and tissue processes:
- Artemisinins analog results in increased negative regulation of cell migration, in Breast, Epithelial Cells, Cell Line, Tumor (PMID 35917945)
- Artemisinins analog inhibits the reaction [VEGFA protein results in increased positive regulation of angiogenesis], in Human Umbilical Vein Endothelial Cells (PMID 35917945)
- Artemisinins analog results in increased positive regulation of apoptotic process, in Breast, Epithelial Cells, Cell Line, Tumor (PMID 35917945)
- Artemisinins analog results in decreased vascular endothelial growth factor receptor-2 signaling pathway, in Breast, Epithelial Cells, Cell Line, Tumor (PMID 35917945)
- Artemisinins analog results in decreased wound healing, spreading of cells, in Breast, Epithelial Cells, Cell Line, Tumor (PMID 35917945)
